Organism: Synechococcus sp. (strain CC9605)

Sub-pathway: (S)-dihydroorotate from bicarbonate
Step 2 of 3: Aspartate carbamoyltransferase catalytic subunit, gene pyrB (Syncc9605_0292), UniProt Q3AMW4, EC 2.1.3.2
  carbamoyl phosphate + L-aspartate = N-carbamoyl-L-aspartate + phosphate + H(+) [RHEA:20013]
  Evidence for the pathway: by sequence model
Step 3 of 3: Dihydroorotase, gene pyrC (Syncc9605_0986), UniProt Q3AKY8, EC 3.5.2.3
  (S)-dihydroorotate + H2O = N-carbamoyl-L-aspartate + H(+) [RHEA:24296]
  Cofactors: Zn(2+)
  Evidence for the pathway: by sequence model

Sub-pathway: UMP from orotate
Step 1 of 2: Orotate phosphoribosyltransferase, gene pyrE (Syncc9605_0231), UniProt Q3AN25, EC 2.4.2.10
  orotidine 5'-phosphate + diphosphate = orotate + 5-phospho-alpha-D-ribose 1-diphosphate [RHEA:10380]
  Cofactors: Mg(2+)
  Function: Catalyzes the transfer of a ribosyl phosphate group from 5-phosphoribose 1-diphosphate to orotate, leading to the formation of orotidine monophosphate (OMP).
  Evidence for the pathway: by sequence model
Step 2 of 2: Orotidine 5'-phosphate decarboxylase, gene pyrF (Syncc9605_2100), UniProt Q3AHU2, EC 4.1.1.23
  orotidine 5'-phosphate + H(+) = UMP + CO2 [RHEA:11596]
  Function: Catalyzes the decarboxylation of orotidine 5'-monophosphate (OMP) to uridine 5'-monophosphate (UMP).
  Evidence for the pathway: by sequence model

Pathway: UMP biosynthesis via de novo pathway (pyrimidine metabolism) in Synechococcus sp. (strain CC9605).
